Source: MetaCyc pathway diagram

Processes:
1. (2E,6E)-farnesyl diphosphate => α-humulene + diphosphate
   catalysed by: caryophyllene synthase / α-humulene synthase; δ-selinene synthase; alpha-humulene synthase; (E)-beta-caryophyllene/beta-elemene synthase; (-)-β-caryophyllene synthase
2. (2E,6E)-farnesyl diphosphate => diphosphate + (-)-β-caryophyllene
   catalysed by: Bcp; (E)-beta-caryophyllene synthase; (-)-β-caryophyllene synthase; beta-caryophyllene synthase; alpha-humulene synthase; caryophyllene synthase / α-humulene synthase; (E)-beta-caryophyllene/beta-elemene synthase; δ-selinene synthase
3. (2E,6E)-farnesyl diphosphate => (-)-β-elemene + diphosphate
   catalysed by: (E)-beta-caryophyllene/beta-elemene synthase; (-)-β-caryophyllene synthase

Pathway name: β-caryophyllene biosynthesis

Identifier: PWY-6275
